Pathway: heme O biosynthesis
Organism: Xanthomonas citri pv. citri (strain 306)

Class: Porphyrin-containing compound metabolism

Sub-pathway: heme O from protoheme
Step 1 of 1: Protoheme IX farnesyltransferase, gene cyoE (XAC3879), UniProt Q8PFU4, EC 2.5.1.141
  heme b + (2E,6E)-farnesyl diphosphate + H2O = Fe(II)-heme o + diphosphate [RHEA:28070]
  Location: Cell inner membrane; Multi-pass membrane protein
  Function: Converts heme B (protoheme IX) to heme O by substitution of the vinyl group on carbon 2 of heme B porphyrin ring with a hydroxyethyl farnesyl side group.
  Evidence for the pathway: by sequence model
